Primaquine
Mus musculus, Comparative Toxicogenomics Database, MeSH D011319

Interactions in context:
- Primaquine binds to and results in increased activity of AHR protein (PMID 14742684)
- Primaquine inhibits the reaction [Lipopolysaccharides results in increased expression of IGH protein] (PMID 19447539)
